MNXR122745: RXN-9284.c

Reaction: 4-hydroxy-3-methoxy-(5-all-trans-nonaprenyl)benzoate + H(+) = CO2 + 2-methoxy-6-(all-trans-nonaprenyl)phenol
Mass and charge balanced.
Compounds:
- 4-hydroxy-3-methoxy-(5-all-trans-nonaprenyl)benzoate (MNXM10070; chebi:62791), C53H79O4, charge -1, SMILES COC1=C(O)C(C/C=C(\C)CC/C=C(\C)CC/C=C(\C)CC/C=C(\C)CC/C=C(\C)CC/C=C(\C)CC/C=C(\C)CC/C=C(\C)CCC=C(C)C)=CC(C(=O)[O-])=C1
- H(+) (MNXM1; mnx:PROTON), H, charge 1, SMILES [H+]
- CO2 (MNXM13; chebi:16526), CO2, charge 0, SMILES O=C=O
- 2-methoxy-6-(all-trans-nonaprenyl)phenol (MNXM8068; chebi:84522), C52H80O2, charge 0, SMILES COC1=C(O)C(C/C=C(\C)CC/C=C(\C)CC/C=C(\C)CC/C=C(\C)CC/C=C(\C)CC/C=C(\C)CC/C=C(\C)CC/C=C(\C)CCC=C(C)C)=CC=C1
EC numbers: 4.1.1; 4.1.1.-; 4.1.1.130 (4-hydroxy-3-methoxy-5-polyprenylbenzoate decarboxylase)

The same reaction in each source database:
- MetaCyc RXN-9284: H+ + 3-methoxy-4-hydroxy-5-all-trans-nonaprenylbenzoate => 2-methoxy-6-(all-trans-nonaprenyl)phenol + CO2
- Rhea 81271: 4-hydroxy-3-methoxy-(5-all-trans-nonaprenyl)benzoate + H(+) = 2-methoxy-6-(all-trans-nonaprenyl)phenol + CO2
- ModelSEED rxn25480 (RXN-9284.c): H+ + 3-(3,7,11,15,19,23-nonamethyltetracosa-2,6,10,14,18,22-hexaenyl) -4-hydroxy-5-methoxy-benzoic acid = CO2 + 2-methoxy-6-(all-trans-nonaprenyl)phenol
